Olfr502 (MGI:MGI:3030336)
Organism: Mus musculus
Type: Gene Ontology causal activity model

Annotated activities:
- Or5p76 acts causally upstream of or within sensory perception of smell [sequence alignment: PMID 14611657]
- Or5p76 acts causally upstream of or within G protein-coupled receptor signaling pathway [sequence alignment: PMID 14611657]
- Or5p76 has olfactory receptor activity [sequence alignment: PMID 14611657]
Other statements:
- Or5p76 (located in membrane) [sequence alignment: PMID 14611657]